CTP biosynthesis via salvage pathway in Shewanella sp. (strain ANA-3)

Class: Pyrimidine metabolism

Sub-pathway: CTP from cytidine
Step 1 of 3: Uridine kinase, gene udk (Shewana3_1762), UniProt A0KW26, EC 2.7.1.48
  uridine + ATP = UMP + ADP + H(+) [RHEA:16825]
  cytidine + ATP = CMP + ADP + H(+) [RHEA:24674]
  Location: Cytoplasm
  Evidence for the pathway: by sequence model
